Ubiquitin-specific proteases as key regulators in the malignant progression and therapy resistance of colorectal cancer: current insights and future perspectives
Ubiquitin-specific proteases as key regulators in the malignant progression and therapy resistance of colorectal cancer: current insights and future perspectives. Junyan Li, et al. Discov Oncol. 2025 Dec;16(NA). PMC12748465, F3

A. Regulation of USP10 by the MAPK signaling pathway. B. USP47 is involved in regulating the Hippo signaling pathway (by Figdraw 2.0). Promotes →; Inhibits ⟞

Candidate Homo sapiens genes, from OCR of the figure and alias matching: GRB2, SAV1, MST1, LATS2, LATS1, USP47, USP10, ELK1, ZEB1
